11-dehydrocorticosterone
Rattus norvegicus, Comparative Toxicogenomics Database, MeSH C003552

11-dehydrocorticosterone results in increased expression of mRNA:
- Sgk1 (PMID 16533503)

Interactions in context:
- HSD11B1 protein results in increased metabolism of 11-dehydrocorticosterone (PMID 23814014)
- [HSD11B1 protein results in increased oxidation of Corticosterone] which results in increased chemical synthesis of 11-dehydrocorticosterone (PMID 26859423)
- HSD11B1 protein results in increased reduction of 11-dehydrocorticosterone (PMID 26859423)
- [HSD11B1 protein results in increased reduction of 11-dehydrocorticosterone] which results in increased chemical synthesis of Corticosterone (PMID 26859423)
- Resveratrol inhibits the reaction [HSD11B1 protein results in increased metabolism of 11-dehydrocorticosterone] (PMID 23814014)
- Ziram inhibits the reaction [HSD11B1 protein results in increased reduction of 11-dehydrocorticosterone] (PMID 26859423)
- Ziram inhibits the reaction [[HSD11B1 protein results in increased reduction of 11-dehydrocorticosterone] which results in increased chemical synthesis of Corticosterone] (PMID 26859423)
- [HSD11B2 protein results in increased metabolism of Corticosterone] which results in increased chemical synthesis of 11-dehydrocorticosterone (PMID 32243540)
- [HSD11B2 protein results in increased oxidation of Corticosterone] which results in increased chemical synthesis of 11-dehydrocorticosterone (PMID 26859423)
- Ziram inhibits the reaction [[HSD11B2 protein results in increased oxidation of Corticosterone] which results in increased chemical synthesis of 11-dehydrocorticosterone] (PMID 26859423)
- Carbenoxolone inhibits the reaction [11-dehydrocorticosterone results in increased expression of SGK1 mRNA] (PMID 16533503)
- Tetradecanoylphorbol Acetate promotes the reaction [11-dehydrocorticosterone results in increased expression of SGK1 mRNA] (PMID 16533503)

Effects on cell and tissue processes:
- [Cisplatin affects regulation of metabolic process] which results in increased abundance of 11-dehydrocorticosterone, in Kidney (PMID 31926187)
